Reaction: H+ + NADPH + O2 + Aflatoxin B1 <-> H2O + NADP+ + Aflatoxin M1 (SABIO-RK)

Homo sapiens: unspecific monooxygenase (EC 1.14.14.1), CYP1A2 (P05177). Source: The kinetics of aflatoxin B1 oxidation by human cDNA-expressed and human liver microsomal cytochromes P450 1A2 and 3A4 (PMID 8975785).
  H+ + NADPH + Aflatoxin B1 + O2 => Aflatoxin M1 + H2O + NADP+; tissue liver; rate law Michaelis-Menten; recombinant; pH 7.6; concentration(Aflatoxin B1) 5e-07 to 0.000512 M, Km(Aflatoxin B1) 3.6e-05 ± 9e-06 M, Vmax 0.01533 ± 0.001 mol s^-1 mol^-1
  NADPH + Aflatoxin B1 + H+ + O2 => NADP+ + Aflatoxin M1 + H2O; tissue liver; rate law Michaelis-Menten; pH 7.6; concentration(Aflatoxin B1) 5e-07 to 0.000512 M, Km(Aflatoxin B1) 3.2e-05 ± 3e-06 M, Vmax 0.002667 ± 0.0001667 mol s^-1 mol^-1
  Aflatoxin B1 + O2 + H+ + NADPH => H2O + NADP+ + Aflatoxin M1; tissue liver; rate law Michaelis-Menten; pH 7.6; Km(Aflatoxin B1) 2e-05 ± 4e-06 M, concentration(Aflatoxin B1) 5e-07 to 0.000512 M, Vmax 0.001333 ± 0.0001667 mol s^-1 mol^-1
  NADPH + O2 + H+ + Aflatoxin B1 => NADP+ + Aflatoxin M1 + H2O; tissue liver; rate law Michaelis-Menten; pH 7.6; concentration(Aflatoxin B1) 5e-07 to 0.000512 M, Vmax 0.001333 ± 0.0001667 mol s^-1 mol^-1, Km(Aflatoxin B1) 2.8e-05 ± 1e-06 M
Meleagris gallopavo: unspecific monooxygenase (EC 1.14.14.1). Source: Metabolism of aflatoxin B1 in turkey liver microsomes: the relative roles of cytochromes P450 1A5 and 3A37 (PMID 21616088).
  H+ + O2 + Aflatoxin B1 + NADPH => NADP+ + Aflatoxin M1 + H2O; tissue liver; rate law Michaelis-Menten; pH 7.6, 37 °C; concentration(unknown compound) 1.6 mg/ml, concentration(NADPH) 0.002 M, Km(Aflatoxin B1) 4.1e-05 ± 6e-06 M, concentration(Aflatoxin B1) 1e-07 to 0.001 M, Vmax 0.004167 ± 0.0001667 mol s^-1 mol^-1
Meleagris gallopavo: unspecific monooxygenase (EC 1.14.14.1), CYP1A5 (G1MUB3). Source: Metabolism of aflatoxin B1 in turkey liver microsomes: the relative roles of cytochromes P450 1A5 and 3A37 (PMID 21616088).
  H+ + Aflatoxin B1 + NADPH + O2 => H2O + NADP+ + Aflatoxin M1; tissue liver; rate law Michaelis-Menten; pH 7.6, 37 °C; Vmax 0.004667 ± 0.0001667 mol s^-1 mol^-1, concentration(NADPH) 0.002 M, Km(Aflatoxin B1) 3.7e-05 ± 6e-06 M, concentration(Aflatoxin B1) 1e-07 to 0.001 M, concentration(unknown compound) 1.6 mg/ml